RPS26: innate immunity interactions
Curated in InnateDB. Organism: Homo sapiens.

RNF2 interacts with RPS26 (physical association). anti bait coimmunoprecipitation, epithelial cell, prostate gland, PMID 24457600; affinity chromatography technology, PMID 24457600